RHEA:77943: 1,2,3-tri-(9Z)-hexadecenoylglycerol + 9-hydroxy-octadecanoate = 1,3-di-(9Z)-hexadecenoylglycerol + 9-(9Z-hexadecenoyloxy)-octadecanoate

Participants:
- 1,2,3-tri-(9Z)-hexadecenoylglycerol [1,2,3-tripalmitoleoylglycerol]: CHEBI:75841; formula C51H92O6, charge 0; SMILES CCCCCC/C=C\CCCCCCCC(=O)OCC(COC(=O)CCCCCCC/C=C\CCCCCC)OC(=O)CCCCCCC/C=C\CCCCCC
- 9-hydroxy-octadecanoate [9-hydroxyoctadecanoate]: CHEBI:136286; formula C18H35O3, charge -1; SMILES CCCCCCCCCC(O)CCCCCCCC(=O)[O-]
- 1,3-di-(9Z)-hexadecenoylglycerol [1,3-dipalmitoleoylglycerol]: CHEBI:75849; formula C35H64O5, charge 0; SMILES CCCCCC/C=C\CCCCCCCC(=O)OCC(O)COC(=O)CCCCCCC/C=C\CCCCCC
- 9-(9Z-hexadecenoyloxy)-octadecanoate [9-[(9Z)-hexadecenoyloxy]octadecanoate]: CHEBI:136309; formula C34H63O4, charge -1; SMILES CCCCCC/C=C\CCCCCCCC(=O)OC(CCCCCCCCC)CCCCCCCC(=O)[O-]
Reaction SMILES (left to right): CCCCCC/C=C\CCCCCCCC(=O)OCC(COC(=O)CCCCCCC/C=C\CCCCCC)OC(=O)CCCCCCC/C=C\CCCCCC.CCCCCCCCCC(O)CCCCCCCC(=O)[O-]>>CCCCCC/C=C\CCCCCCCC(=O)OCC(O)COC(=O)CCCCCCC/C=C\CCCCCC.CCCCCC/C=C\CCCCCCCC(=O)OC(CCCCCCCCC)CCCCCCCC(=O)[O-]
Status: approved, chemically balanced.
Specific form of: 9-hydroxy-octadecanoate + a triacylglycerol = 9-(acyloxy)-octadecanoate + a 1,3-diacylglycerol (RHEA:77987)

Literature: PMID:35676490
